MNXR104032: Riboflavin transport out (ATP dependent)

Reaction: H(+) [side 1] + riboflavin [side 2] + ADP [side 1] + phosphate [side 1] = riboflavin [side 1] + ATP [side 1] + H2O [side 1]
Mass and charge balanced. Transport between compartments.

The same reaction in each source database:
- BiGG RIBFLVt3o (Riboflavin transport out (ATP dependent)): ADP C10H12N5O10P2 [cytosol] + H+ [cytosol] + Phosphate [cytosol] + Riboflavin C17H20N4O6 [extracellular] = ATP C10H12N5O13P3 [cytosol] + H2O H2O [cytosol] + Riboflavin C17H20N4O6 [cytosol]
- VMH RIBFLVte: Water [cytosol] + ATP [cytosol] + Riboflavin [cytosol] => h [cytosol] + ADP [cytosol] + hydrogenphosphate [cytosol] + Riboflavin [extracellular]
